Type: peptide, approved drug

Targets:
- MC1 receptor [MC1R] (agonist; pKi 8.2; human; PMID 22335602)
- MC3 receptor [MC3R] (agonist; pKi 7.3; human; PMID 22335602)
- MC4 receptor [MC4R] (agonist; pKi 9.6; human; PMID 22335602, 31599840)
- MC5 receptor [MC5R] (agonist; pKi 7.8; human; PMID 22335602)

Ligand: bremelanotide